Possible Homo sapiens genes, matched automatically to the figure's text: RPS6KA2, RPS6KA3, MAPK1, RPS6KB2, RPS6KA1, PLCB4, PLCB3, MAP2K2, RPS6KA6, NOS3, PLCB2, MAPK3, MAP2K1, RPS6KB1, RPS6KA5, RPS6KA4, PLCB1, NPY

Caption: The proposed NPY signalling pathway for the regulation of blood pressure (BP) and heart rate (HR) in the NTS. Microinjection of the Y1 receptor antagonist BIBP 3226, the Gi/Go-protein inhibitor PTX, the PKC inhibitor GF109003X, the MEK inhibitor PD98059 or the eNOS selective inhibitor L-NIO into the NTS attenuated the cardiovascular responses to NPY in WKY rats. Our data suggested that central regulation of blood pressure by NPY is exerted through the Y1 receptor-PKC-ERK-RSK-eNOS-NO signalling axis.
Paper: Central hypotensive effects of neuropeptide Y are modulated by endothelial nitric oxide synthase after activation by ribosomal protein S6 kinase. Pei-Wen Cheng, et al. Br J Pharmacol. 2012 Nov;167(5):1148-1160. PMC3492994, F7
Pathway figure: Proposed NPY signalling pathway for the regulation of blood pressure (BP) and heart rate (HR) in the NTS
